a 2-acylglycerol + a 1,2-diacyl-sn-glycero-3-phosphocholine = a monoacyl-sn-glycero-3-phosphocholine + a 1,2-diacylglycerol
Rhea reaction RHEA:44824

Left side:
- a 2-acylglycerol [2-monoglyceride]: CHEBI:17389; formula C4H7O4R, charge 0; SMILES [1*]C(=O)OC(CO)CO
- a 1,2-diacyl-sn-glycero-3-phosphocholine [1,2-diacyl-sn-glycero-3-phosphocholine]: CHEBI:57643; formula C10H18NO8PR2, charge 0; SMILES [1*]C(=O)OC[C@H](COP(=O)([O-])OCC[N+](C)(C)C)OC([2*])=O
Right side:
- a monoacyl-sn-glycero-3-phosphocholine [acyl-sn-glycero-3-phosphocholine]: CHEBI:84465; formula C9H19NO7PR, charge 0; SMILES *OC[C@H](COP(=O)([O-])OCC[N+](C)(C)C)O*
- a 1,2-diacylglycerol [1,2-diglyceride]: CHEBI:49172; formula C5H6O5R2, charge 0; SMILES [1*]C(=O)OCC(CO)OC([2*])=O
Reaction SMILES (left to right): [1*]C(=O)OC(CO)CO.[1*]C(=O)OC[C@]([H])(COP(=O)([O-])OCC[N+](C)(C)C)OC([2*])=O>>*OC[C@H](COP(=O)([O-])OCC[N+](C)(C)C)O*.[1*]C(=O)OCC(CO)OC([2*])=O
Status: approved, chemically balanced.
General form of 5 reaction(s):
- a 2-acylglycerol + a 1,2-diacyl-sn-glycero-3-phosphocholine = a 1-acyl-sn-glycero-3-phosphocholine + a 1,2-diacyl-sn-glycerol (RHEA:32851)
- 2-hexadecanoylglycerol + 1,2-di-(9Z-octadecenoyl)-sn-glycero-3-phosphocholine = 1-(9Z)-octadecenoyl-2-hexadecanoylglycerol + (9Z-octadecenoyl)-sn-glycero-3-phosphocholine (RHEA:38735)
- a 2-acylglycerol + a 1,2-diacyl-sn-glycero-3-phosphocholine = a 2,3-diacyl-sn-glycerol + a 1-acyl-sn-glycero-3-phosphocholine (RHEA:39875)
- a 2-acylglycerol + a 1,2-diacyl-sn-glycero-3-phosphocholine = a 1,2-diacylglycerol + a 1-acyl-sn-glycero-3-phosphocholine (RHEA:78439)
- a 2-acylglycerol + a 1,2-diacyl-sn-glycero-3-phosphocholine = a 1,2-diacylglycerol + a 2-acyl-sn-glycero-3-phosphocholine (RHEA:78443)

Literature: PMID:18037386
